MNXR122330: RXN-8438.c

Reaction: UDP + H(+) + fagopyritol A1 = UDP-alpha-D-galactose + 1D-chiro-inositol
Mass and charge balanced.
Compounds:
- UDP (MNXM1102128; chebi:58223), C9H11N2O12P2, charge -3, SMILES O=C1C=CN([C@@H]2O[C@H](COP(=O)([O-])OP(=O)([O-])[O-])[C@@H](O)[C@H]2O)C(=O)N1
- H(+) (MNXM1; mnx:PROTON), H, charge 1, SMILES [H+]
- fagopyritol A1 (MNXM727037; chebi:156276), C12H22O11, charge 0, SMILES OC[C@H]1O[C@H](O[C@H]2[C@H](O)[C@@H](O)[C@@H](O)[C@H](O)[C@@H]2O)[C@H](O)[C@@H](O)[C@H]1O
- UDP-alpha-D-galactose (MNXM1104754; chebi:66914), C15H22N2O17P2, charge -2, SMILES O=C1C=CN([C@@H]2O[C@H](COP(=O)([O-])OP(=O)([O-])O[C@H]3O[C@H](CO)[C@H](O)[C@H](O)[C@H]3O)[C@@H](O)[C@H]2O)C(=O)N1
- 1D-chiro-inositol (MNXM1364151; chebi:27372), C6H12O6, charge 0, SMILES O[C@H]1[C@H](O)[C@H](O)[C@@H](O)[C@H](O)[C@H]1O
EC numbers: 2.4.1; 2.4.1.-

The same reaction in each source database:
- MetaCyc RXN-8438: UDP-alpha-D-galactose + 1D-chiro-inositol => H+ + fagopyritol A1 + UDP
- ModelSEED rxn24924 (RXN-8438.c): UDP-galactose + D-chiro-Inositol = UDP + O-alpha-D-galactopyranosyl-(1->3)-1D-chiro-inositol
- ModelSEED rxn41909: D-chiro-Inositol + UDP-D-galactopyranose = UDP + O-alpha-D-galactopyranosyl-(1->3)-1D-chiro-inositol
